Aromatic compound metabolism in Rhizobium sp. (strain MTP-10005)

Class: Aromatic compound metabolism

Member: FADH(2)-dependent resorcinol hydroxylase, oxygenase component, gene graA, UniProt A1IIX2, EC 1.14.14.27
  resorcinol + FADH2 + O2 => benzene-1,2,4-triol + FAD + H2O + H(+) [RHEA:50228] PMID:17158677
  Evidence for the pathway: curator inference
Member: Hydroxyquinol 1,2-dioxygenase, gene graB, UniProt A1IIX3, EC 1.13.11.37
  benzene-1,2,4-triol + O2 => maleylacetate + 2 H(+) [RHEA:35595] PMID:17158677
  Cofactors: Fe(3+)
  Evidence for the pathway: curator inference
Member: Maleylacetate reductase, gene graC, UniProt A1IIX4, EC 1.3.1.32
  maleylacetate + NADH + H(+) => 3-oxoadipate + NAD(+) [RHEA:16981] PMID:17158677, PMID:27040018
  Evidence for the pathway: curator inference
Member: FADH(2)-dependent resorcinol hydroxylase, reductase component, gene graD, UniProt A1IIX5, EC 1.5.1.37
  FAD + NADH + 2 H(+) => FADH2 + NAD(+) [RHEA:30147] PMID:17158677
  Function: Involved in the gamma-resorcylate (2,6-dihydroxybenzoate) catabolism (PubMed:17158677). Reductase component of the resorcinol hydroxylase, which catalyzes the FADPH-dependent conversion of resorcinol to hydroxyquinol (PubMed:17158677). Catalyzes the reduction of FAD by NADH. The reduced flavin is then transferred to the oxygenase component GraA (PubMed:17158677).
  Evidence for the pathway: curator inference
Member: Gamma-resorcylate decarboxylase, gene graF, UniProt Q60GU1, EC 4.1.1.103
  2,6-dihydroxybenzoate + H(+) => resorcinol + CO2 [RHEA:49464] PMID:15466039
  2,3-dihydroxybenzoate + H(+) = catechol + CO2 [RHEA:21492] PMID:15466039
  Cofactors: Zn(2+)
  Regulation: Inhibited by CuCl(2), monoiodoacetate and diethylpyrocarbonate (PubMed:15466039). Inhibited by 2,3-dihydroxybenzaldehyde, which is an analog of the substrate 2,3-dihydroxybenzoate (PubMed:16963440).
  Function: Involved in the gamma-resorcylate (2,6-dihydroxybenzoate) catabolism (PubMed:15466039). Catalyzes the reversible decarboxylation of gamma-resorcylate to resorcinol (PubMed:15466039). The reaction is reversible, but equilibrium greatly favors the decarboxylation reaction (PubMed:15466039). Also catalyzes the decarboxylation of 2,3-dihydroxybenzoate to catechol, but does not act on 2,4-dihydroxybenzoate, 2,5-dihydroxybenzoate, 3,4-dihydroxybenzoate, 3,5-dihydroxybenzoate, 2-hydroxybenzoate, or 3-hydroxybenzoate. Only resorcinol is carboxylated by the reverse reaction (PubMed:15466039).
  Evidence for the pathway: curator inference
